Organism: Homo sapiens

Regulation collected from pathway and interaction resources:
E2F4 (Transcription factor E2F4) regulates transcription of [this gene product] [HTRIdb; PMID 17531812]
FOXP3 (Forkhead box protein P3) regulates transcription of [this gene product] [HTRIdb; PMID 20554955]
Binding partners, no direction known: NIP7 [HPRD, Lit-BM-17; PMID 14660641]; RRAGA [HPRD, Lit-BM-17; PMID 14660641]; RRAGC [HPRD, SPIKE; PMID 14660641, 16713569]

Intercellular roles and location: intracellular

Target: NOL8
Identifier: Q76FK4
Protein name: Nucleolar protein 8